MNXR167231: reaction in the MetaNetX namespace

Reaction: malonyl-CoA + (19Z,22Z,25Z,28Z)-tetratriacontatetraenoyl-CoA + H(+) = CO2 + 3-oxo-(21Z,24Z,27Z,30Z)-hexatriacontatetraenoyl-CoA + CoA
Mass and charge balanced.
Compounds:
- malonyl-CoA (MNXM1106093; chebi:57384), C24H33N7O19P3S, charge -5, SMILES CC(C)(COP(=O)([O-])OP(=O)([O-])OC[C@H]1O[C@@H](N2C=NC3=C2N=CN=C3N)[C@H](O)[C@@H]1OP(=O)([O-])[O-])[C@@H](O)C(=O)NCCC(=O)NCCSC(=O)CC(=O)[O-]
- (19Z,22Z,25Z,28Z)-tetratriacontatetraenoyl-CoA (MNXM145949; chebi:74291), C55H90N7O17P3S, charge -4, SMILES CCCCC/C=C\C/C=C\C/C=C\C/C=C\CCCCCCCCCCCCCCCCCC(=O)SCCNC(=O)CCNC(=O)[C@H](O)C(C)(C)COP(=O)([O-])OP(=O)([O-])OC[C@H]1O[C@@H](N2C=NC3=C2N=CN=C3N)[C@H](O)[C@@H]1OP(=O)([O-])[O-]
- H(+) (MNXM1; mnx:PROTON), H, charge 1, SMILES [H+]
- CO2 (MNXM13; chebi:16526), CO2, charge 0, SMILES O=C=O
- 3-oxo-(21Z,24Z,27Z,30Z)-hexatriacontatetraenoyl-CoA (MNXM146099; chebi:74292), C57H92N7O18P3S, charge -4, SMILES CCCCC/C=C\C/C=C\C/C=C\C/C=C\CCCCCCCCCCCCCCCCCC(=O)CC(=O)SCCNC(=O)CCNC(=O)[C@H](O)C(C)(C)COP(=O)([O-])OP(=O)([O-])OC[C@H]1O[C@@H](N2C=NC3=C2N=CN=C3N)[C@H](O)[C@@H]1OP(=O)([O-])[O-]
- CoA (MNXM727276; chebi:57287), C21H32N7O16P3S, charge -4, SMILES CC(C)(COP(=O)([O-])OP(=O)([O-])OC[C@H]1O[C@@H](N2C=NC3=C2N=CN=C3N)[C@H](O)[C@@H]1OP(=O)([O-])[O-])[C@@H](O)C(=O)NCCC(=O)NCCS

The same reaction in each source database:
- Rhea 36923: (19Z,22Z,25Z,28Z)-tetratriacontatetraenoyl-CoA + malonyl-CoA + H(+) = 3-oxo-(21Z,24Z,27Z,30Z)-hexatriacontatetraenoyl-CoA + CO2 + CoA
